EC 3.5.1.127: jasmonoyl-L-amino acid hydrolase

Reaction catalysed:
- a jasmonyl-L-amino acid + H2O = a jasmonate + an L-alpha-amino acid
Comments:
- This entry includes a family of enzymes that recyle jasmonoyl-amino acid conjugates back to jasmonates.
- The enzymes from Arabidopsis thaliana have been shown to also act on 12-hydroxyjasmonoyl-L-isoleucine, generating tuberonic acid.
Class: Hydrolases (EC 3.-.-.-) > Acting on carbon-nitrogen bonds, other than peptide bonds (EC 3.5.-.-) > In linear amides (EC 3.5.1.-)
Rhea reactions: a jasmonyl-L-amino acid + H2O = a jasmonate + an L-alpha-amino acid (RHEA:52028); L-isoleucine-(+)-7-isojasmonate + H2O = (+)-7-isojasmonate + L-isoleucine (RHEA:52032); L-isoleucine-(+)-12-hydroxy-7-isojasmonate + H2O = tuberonate + L-isoleucine (RHEA:52036)
Cofactors recorded on its proteins: Mn(2+) (1)

Swiss-Prot proteins (2 in 1 organisms):
- Arabidopsis thaliana (Mouse-ear cress): ILL4 (O04373), ILL6 (Q8VYX0)
